Reaction: 3-hydroxypropionyl-CoA:NADP+ oxidoreductase
KEGG reaction R04919

Equation:
3-Hydroxypropionyl-CoA + NADP+ <=> 3-Oxopropionyl-CoA + NADPH + H+

Compounds:
NADPH (C00005, C21H30N7O17P3)
NADP+ (C00006, C21H29N7O17P3)
H+ (C00080, H)
3-Hydroxypropionyl-CoA (C05668, C24H40N7O18P3S)
3-Oxopropionyl-CoA (C05989, C24H38N7O18P3S)

Substrate-product pairs:
NADPH / NADP+ (RC00001)
3-Hydroxypropionyl-CoA / 3-Oxopropionyl-CoA (RC00087)

Pathways:
Propanoate metabolism (map00640)
Metabolic pathways (map01100)

Enzymes:
(EC 1.1.1.-)
